MNXR198861: 5,6-dihydro-5-fluorouracil:NADP+ 5-oxidoreductase

Reaction: 5-FU + H(+) + NADPH = NADP(+) + 5,6-Dihydro-5-fluorouracil
Mass and charge balanced.
Compounds:
- 5-FU (MNXM1368742; seedM:cpd04810), C4H3FN2O2, charge 0, SMILES O=C1N=CC(F)C(=O)N1
- H(+) (MNXM1; mnx:PROTON), H, charge 1, SMILES [H+]
- NADPH (MNXM738702; chebi:57783), C21H26N7O17P3, charge -4, SMILES NC(=O)C1=CN([C@@H]2O[C@H](COP(=O)([O-])OP(=O)([O-])OC[C@H]3O[C@@H](N4C=NC5=C4N=CN=C5N)[C@H](OP(=O)([O-])[O-])[C@@H]3O)[C@@H](O)[C@H]2O)C=CC1
- NADP(+) (MNXM5; chebi:58349), C21H25N7O17P3, charge -3, SMILES NC(=O)C1=CC=C[N+]([C@@H]2O[C@H](COP(=O)([O-])OP(=O)([O-])OC[C@H]3O[C@@H](N4C=NC5=C4N=CN=C5N)[C@H](OP(=O)([O-])[O-])[C@@H]3O)[C@@H](O)[C@H]2O)=C1
- 5,6-Dihydro-5-fluorouracil (MNXM6119; chebi:80624), C4H5FN2O2, charge 0, SMILES O=C1NCC(F)C(=O)N1
EC numbers: 1.3.1.2 (dihydropyrimidine dehydrogenase (NADP(+)))

The same reaction in each source database:
- ModelSEED rxn11754 (5,6-dihydro-5-fluorouracil:NADP+ 5-oxidoreductase; R08226): NADPH + H+ + 5-FU = NADP + 5-Fluorodihydrouracil
